Reaction class: C4a-C6a:*-O6a:C1y+O4a-C1y+O6a
KEGG reaction class RC01453 (atom-type changes at the reaction centre, the different atoms and the matched atoms)

## Substrate-product pairs
* 5'-Oxoinosine / 9-Riburonosylhypoxanthine
* Gibberellin A12 aldehyde / Gibberellin A12
* Gibberellin A53 / Gibberellin A53 aldehyde
* Chrysanthemic acid / Chrysanthemal
* 5'-Dehydroadenosine / 9-Riburonosyladenine
* Gibberellin A14 aldehyde / Gibberellin A14
* 4alpha-Formylergosta-7,24(24(1))-dien-3beta-ol / 3beta-Hydroxyergosta-7,24(24(1))-dien-4alpha-carboxylate
* 10-Carboxychrysanthemal / 10-Carboxychrysanthemic acid

## Reactions
* 5'-Dehydroadenosine + Oxygen + H2O <=> 9-Riburonosyladenine + Hydrogen peroxide (R05697)
* 2 5'-Oxoinosine + Oxygen <=> 2 9-Riburonosylhypoxanthine (R05822)
* Gibberellin A12 aldehyde + [Reduced NADPH---hemoprotein reductase] + Oxygen <=> Gibberellin A12 + [Oxidized NADPH---hemoprotein reductase] + H2O (R06297)
* Gibberellin A14 aldehyde <=> Gibberellin A14 (R06339)
* Gibberellin A53 aldehyde <=> Gibberellin A53 (R06340)
* 4alpha-Formylergosta-7,24(24(1))-dien-3beta-ol + 2 Ferrocytochrome b5 + Oxygen + 2 H+ <=> 3beta-Hydroxyergosta-7,24(24(1))-dien-4alpha-carboxylate + 2 Ferricytochrome b5 + H2O (R12374)
* Chrysanthemal + NAD+ + H2O <=> Chrysanthemic acid + NADH + H+ (R13655)
* Chrysanthemal + NADP+ + H2O <=> Chrysanthemic acid + NADPH + H+ (R13656)
* 10-Carboxychrysanthemal + NAD+ + H2O <=> 10-Carboxychrysanthemic acid + NADH + H+ (R13661)
* 10-Carboxychrysanthemal + NADP+ + H2O <=> 10-Carboxychrysanthemic acid + NADPH + H+ (R13662)

## Pathways
* alpha-Linolenic acid metabolism (rn00592)
* Diterpenoid biosynthesis (rn00904)
* Metabolic pathways (rn01100)
* Biosynthesis of secondary metabolites (rn01110)

## Orthologs
* ent-kaurenoic acid monooxygenase [EC:1.14.14.107] (K04123)
* cytochrome P450 monooxygenase 1 (K12917)
* chrysanthemal dehydrogenase [EC:1.2.1.-] (K29098)
